DUMP biosynthesis in Koribacter versatilis (strain Ellin345)

Class: Pyrimidine metabolism

Sub-pathway: dUMP from dCTP (dUTP route)
Step 1 of 2: dCTP deaminase, gene dcd (Acid345_1186), UniProt Q1ISG1, EC 3.5.4.13
  dCTP + H2O + H(+) = dUTP + NH4(+) [RHEA:22680]
  Evidence for the pathway: by sequence model
